hypothetical protein (PA2734)

Organism: Pseudomonas aeruginosa PAO1
Location: Cytoplasmic
General function: DNA modification
Specific function: DNA binding